MNXR130203: reaction in the MetaNetX namespace

Reaction: nitrite (MNXM107) + NADH (MNXM10) = nitric oxide + NAD(+) (MNXM8) + H2O (WATER)
Not balanced or not checked.
Compounds:
- nitrite (MNXM107; chebi:16301), NO2, charge -1, SMILES O=N[O-]
- NADH (MNXM10; chebi:57945), C21H27N7O14P2, charge -2, SMILES NC(=O)C1=CN([C@@H]2O[C@H](COP(=O)([O-])OP(=O)([O-])OC[C@H]3O[C@@H](N4C=NC5=C4N=CN=C5N)[C@H](O)[C@@H]3O)[C@@H](O)[C@H]2O)C=CC1
- nitric oxide (named as in the source reaction)
- NAD(+) (MNXM8; chebi:57540), C21H26N7O14P2, charge -1, SMILES NC(=O)C1=CC=C[N+]([C@@H]2O[C@H](COP(=O)([O-])OP(=O)([O-])OC[C@H]3O[C@@H](N4C=NC5=C4N=CN=C5N)[C@H](O)[C@@H]3O)[C@@H](O)[C@H]2O)=C1
- H2O (WATER; mnx:WATER), H2O, charge 0, SMILES [H]O[H]
EC numbers: 1.14.12.17 (nitric oxide dioxygenase); 1.17.3.2 (xanthine oxidase)

The same reaction in each source database:
- SABIO-RK 10987: NADH + H+ + Nitrite = NAD+ + H2O + Nitric oxide
